Signed pathway graph from Reactome. Organism: Homo sapiens.

Fatty acyl CoA activates or gives rise to (+) CoA; Lysophosphatidic acid
sn-Gro-1-P activates or gives rise to (+) CoA; Lysophosphatidic acid
GPAM activates or gives rise to (+) Lysophosphatidic acid

Genes (1): GPAM

Pathway: Synthesis of lysophosphatidic acid from glycerol-3-phosphate